MNXR187721: reaction in the MetaNetX namespace

Reaction: ATP (MNXM3) = ADP (MNXM40333) + Deoxy-Ribonucleoside-Monophosphates (MNXM507649) + phosphate (MNXM9)
Not balanced or not checked.

The same reaction in each source database:
- ModelSEED rxn47924: ATP = ADP + Phosphate + Deoxy-Ribonucleoside-Monophosphates
